EIF4A1 (eukaryotic translation initiation factor 4A1)
Signalling relations curated in SPIKE. Organism: Homo sapiens.

- Member of: eIF4A subunits complex (complex)
- Upstream: MYC activates (+) EIF4A1 by transcription regulation [Lin 2008, PMID 18593934]
- Interacts with: MED9 (Y2H) [PMID 17145710]; H2AX (IP) [PMID 20000738]; GRB2 (Y2H) [PMID 17145710]; MED26 (Y2H) [PMID 17145710]; EIF3A (Y2H) [PMID 17145710, 17353931]; MED19 (Y2H) [PMID 17145710]; MED10 (Y2H) [PMID 17145710]; EIF4E (Y2H) [PMID 17145710, 17353931]; EIF4G1 (Y2H) [PMID 16932749, 17145710, 17353931]; EIF4G2 (Y2H) [PMID 16932749, 17145710]; EIF4G3 (Y2H) [PMID 17145710, 17353931]; PDCD4 (IP) [PMID 17353931]; YWHAZ [PMID 15161933]